Organism: Rattus norvegicus
Source: CORUM
Cell line: rat brain
Purification: mass spectrometry studies of complexes
Reference: PMID 16504945

Subunits (2):
- Kcna1 (potassium voltage-gated channel subfamily A member 1): Potassium voltage-gated channel subfamily A member 1
- Stx1b (syntaxin 1B): Syntaxin-1B

Complex: Kcna1-Stx1b complex
Proteomic analysis of rat brain Kv1.1 channels by affinity purification and nano-LC mass spectrometry showed that the Kv1.1 protein is assembled into complexes with a variety of molecules. Syntaxin 1b, one of these proteins, was purified with Kv1.1 from CNS plasma membranes and identified by nano-LC mass spectrometry.
Synonyms: Kv1.1-Stx1b complex
Functions: plasma membrane; potassium channel complex
